MNXR207258: reaction in the MetaNetX namespace

Reaction: hydrogencarbonate (MNXM1094693) [side 1] + S-Glutathionyl-Ethacrynic-Acid (MNXM1372797) [side 1] + dehydroepiandrosterone 3-sulfate (MNXM736990) [side 2] = hydrogencarbonate (MNXM1094693) [side 2] + S-Glutathionyl-Ethacrynic-Acid (MNXM1372797) [side 2] + dehydroepiandrosterone 3-sulfate (MNXM736990) [side 1]
Mass and charge balanced. Transport between compartments.
Compounds:
- hydrogencarbonate (MNXM1094693; chebi:17544), CHO3, charge -1, SMILES [H]OC(=O)[O-]
- S-Glutathionyl-Ethacrynic-Acid (MNXM1372797; vmhM:HC02201), C23H25Cl2N3O9S, charge -1, SMILES C=C(CC)C(=O)C1=C(Cl)C(Cl)=C(OCC(=O)SC[C@H](N=C([O-])CCC(N)C([O])=O)C(O)=NCC(=O)O)C=C1
- dehydroepiandrosterone 3-sulfate (MNXM736990; chebi:57905), C19H27O5S, charge -1, SMILES C[C@]12CC[C@H](OS(=O)(=O)[O-])CC1=CC[C@@H]1[C@@H]2CC[C@]2(C)C(=O)CC[C@@H]12

The same reaction in each source database:
- VMH r2229: Bicarbonate [cytosol] + 3beta-hydroxyandrost-5-en-17-one 3-sulfate(1-) [extracellular] + S-Glutathionyl-Ethacrynic-Acid [cytosol] => Bicarbonate [extracellular] + 3beta-hydroxyandrost-5-en-17-one 3-sulfate(1-) [cytosol] + S-Glutathionyl-Ethacrynic-Acid [extracellular]
